MNXR95153: Alpha-amylase

Reaction: alpha-maltohexaose (MNXM1093344) = 1,4-alpha-D-glucan (MNXM733515)
Mass and charge balanced.
Compounds:
- alpha-maltohexaose (MNXM1093344; chebi:61953), C36H62O31, charge 0, SMILES OC[C@H]1O[C@H](O[C@H]2[C@H](O)[C@@H](O)[C@@H](O[C@H]3[C@H](O)[C@@H](O)[C@@H](O[C@H]4[C@H](O)[C@@H](O)[C@@H](O[C@H]5[C@H](O)[C@@H](O)[C@@H](O[C@H]6[C@H](O)[C@@H](O)[C@@H](O)O[C@@H]6CO)O[C@@H]5CO)O[C@@H]4CO)O[C@@H]3CO)O[C@@H]2CO)[C@H](O)[C@@H](O)[C@@H]1O
- 1,4-alpha-D-glucan (MNXM733515; biggM:14glucan), C36H62O31, charge 0, SMILES OCC1OC(OC2C(CO)OC(OC3C(CO)OC(OC4C(CO)OC(OC5C(CO)OC(OC6C(CO)OC(O)C(O)C6O)C(O)C5O)C(O)C4O)C(O)C3O)C(O)C2O)C(O)C(O)C1O

The same reaction in each source database:
- BiGG AAMYL (Alpha-amylase): Maltohexaose = 1,4-alpha-D-glucan
- BiGG AAMYLpp (Alpha-amylase (periplasm)): Maltohexaose = 1,4-alpha-D-glucan
